Curated chemical-gene interactions, Comparative Toxicogenomics Database
Organism: Cavia porcellus

Effects on cell and tissue processes:
- phenyl-N-tert-butylnitrone inhibits the reaction [the compound results in decreased action potential initiation], in Cochlea (PMID 12062763)
- the compound results in decreased action potential initiation, in Cochlea (PMID 12062763)
- phenyl-N-tert-butylnitrone inhibits the reaction [the compound results in decreased response to auditory stimulus], in Cochlea (PMID 12062763)
- the compound results in decreased response to auditory stimulus, in Cochlea (PMID 12062763)

Compound: Tetraethyl Lead (MeSH D013756)
